MLEC Hsap PMID:22988243
GO-CAM causal activity model. Organism: Homo sapiens.
Gene products: MLEC

Activities:
1. protein-folding chaperone binding, enabled by MLEC [PMID 22988243]